R3HDM2 (Homo sapiens): relations recorded in Comparative Toxicogenomics Database
Pathway Commons computed the links between genes from records about chemicals. Many just mean that two genes share a chemical or a treatment in the cited papers.

R3HDM2 has its expression controlled by INS [PMID 28628672]; NOG [PMID 27188386].
R3HDM2 has its state changed by ABCB1 [PMID 25728017, 28903495]; ALAD [PMID 16341691, 19515364, 20510440, 28903495, 30025905, 30081045]; ALDH2 [PMID 28212632, 28903495]; BACH1 [PMID 28903495, 36096218]; GCLM [PMID 25728017, 28903495]; GSTT1 [PMID 25728017, 28903495]; HECTD4 [PMID 28212632, 28903495]; MT2A [PMID 22005883, 28903495]; MYL2 [PMID 28212632, 28903495]; OGA; SLC11A2 [PMID 25483413, 28903495]; SLC4A7 [PMID 17687451, 28903495]; STIM1 [PMID 24953315, 28903495]; TRPC1 [PMID 24953315, 28903495]; VDR [PMID 19515364, 20692022, 23433214, 28903495].
R3HDM2 is affected by 3-isobutyl-1-methyl-7H-xanthine [PMID 28628672]; 5-fluorouracil [PMID 16584549]; Arsenic [PMID 25304211]; Arsenic Trioxide [PMID 27829220]; FR900359 [PMID 37730182]; N-methyl-4-phenylpyridinium [PMID 24810058]; acrolein [PMID 32699268]; aflatoxin B1 [PMID 20106945, 30157460]; alpha-pinene [PMID 32699268]; aristolochic acid A [PMID 33212167]; atrazine [PMID 22378314]; benzo[a]pyrene [PMID 21632981, 22316170, 32234424]; benzo[e]pyrene [PMID 30157460]; bisphenol F [PMID 28628672, 31601247]; cadmium atom [PMID 35301059]; caffeine [PMID 35688186]; coumestrol [PMID 19167446]; dexamethasone [PMID 28628672]; dicrotophos [PMID 28302478]; dorsomorphin [PMID 27188386]; doxorubicin [PMID 29803840]; enzyme inhibitor [PMID 23301498]; fulvestrant [PMID 31601247]; hydrogen peroxide [PMID 20044591]; indometacin [PMID 28628672].
R3HDM2 is affected by lead(0) [PMID 28903495]; menadione [PMID 20044591]; methapyrilene [PMID 30157460]; niclosamide [PMID 36318118]; ozone [PMID 32699268]; ribonucleotide; rotenone [PMID 29955902]; silicon dioxide [PMID 23806026]; sunitinib [PMID 31533062]; tert-butyl hydroperoxide [PMID 15336504]; valproic acid [PMID 23179753, 26272509, 27188386, 29154799]; volatile organic compound [PMID 32699268]; vorinostat [PMID 27188386].